N-(2-(4-(2-methoxyphenyl)-1-piperazinyl)ethyl)-N-(2-pyridinyl)cyclohexanecarboxamide
Homo sapiens, Comparative Toxicogenomics Database, MeSH C090413

N-(2-(4-(2-methoxyphenyl)-1-piperazinyl)ethyl)-N-(2-pyridinyl)cyclohexanecarboxamide analog binds to protein:
- HTR1A (PMID 21520940)

Interactions in context:
- N-(2-(4-(2-methoxyphenyl)-1-piperazinyl)ethyl)-N-(2-pyridinyl)cyclohexanecarboxamide analog inhibits the reaction [8-Hydroxy-2-(di-n-propylamino)tetralin binds to and results in increased activity of HTR1A protein] (PMID 21520940)
- N-(2-(4-(2-methoxyphenyl)-1-piperazinyl)ethyl)-N-(2-pyridinyl)cyclohexanecarboxamide binds to and results in decreased activity of HTR1A protein (PMID 15482641)
- N-(2-(4-(2-methoxyphenyl)-1-piperazinyl)ethyl)-N-(2-pyridinyl)cyclohexanecarboxamide inhibits the reaction [Serotonin results in increased activity of HTR1A protein] (PMID 31323226)

Effects on cell and tissue processes:
- N-(2-(4-(2-methoxyphenyl)-1-piperazinyl)ethyl)-N-(2-pyridinyl)cyclohexanecarboxamide inhibits the reaction [[Serotonin results in increased activity of HTR1A protein] which results in increased positive regulation of phospholipase C-activating G protein-coupled receptor signaling pathway], in CHO Cells (PMID 31323226)
